MNXR194712: reaction in the MetaNetX namespace

Reaction: L-cysteinyl-[protein] + S-nitroso-L-cysteinyl-[NO transferase protein] = S-nitroso-L-cysteinyl-[protein] + L-cysteinyl-[NO transferase protein]
Not balanced or not checked.
Compounds:
- L-cysteinyl-[protein] (MNXM1089926; rheaG:10131)
- S-nitroso-L-cysteinyl-[NO transferase protein] (MNXM1135078; rheaG:17199)
- S-nitroso-L-cysteinyl-[protein] (MNXM1135061; rheaG:17091)
- L-cysteinyl-[NO transferase protein] (MNXM1135077; rheaG:17198)

The same reaction in each source database:
- Rhea 67152: S-nitroso-L-cysteinyl-[NO transferase protein] + L-cysteinyl-[protein] = L-cysteinyl-[NO transferase protein] + S-nitroso-L-cysteinyl-[protein]
